CARD18 (Homo sapiens): relations recorded in Comparative Toxicogenomics Database

CARD18 is affected by 1,4-phenylenediamine [PMID 27585668]; 2,2',4,4'-Tetrabromodiphenyl ether [PMID 19095052]; Arsenic [PMID 25304211, 32525701]; Arsenic Trioxide [PMID 24345465]; Lactic Acid [PMID 30851411]; aflatoxin B1 [PMID 27153756]; benzo[a]pyrene [PMID 27901495]; bisphenol A [PMID 31601247]; cyclosporin A [PMID 20106945]; fulvestrant [PMID 31601247]; hydroquinone [PMID 31256213]; sanguinarine [PMID 24345465]; valproic acid [PMID 29154799].